Casini2022 - genome scale metabolic model (iMTD22IC) of Methanothermobacter thermautotrophicus Delta H (BioModels MODEL2211290001): Lipid Biosynthesis (Phospholipid)
Organism: Methanothermobacter thermautotrophicus str. Delta H
10 reactions and 8 genes.

1. Archaetidylserine (AS) synthase (CDGGGSAT), EC 2.7.8.38
   L-Serine + unsaturated CDP-2,3-digeranylgeranyl-sn-glycerol, CDP-archaeol, unsaturated and phosphorylated CDP-archaeol → CMP, Cytidine-5'-monophosphate, Cytidylic acid, Cytidine monophosphate + Intracellular proton, H+_c + 2,3-di-O-geranylgeranyl-sn-glyceroserine, unsaturated archaetidylserine, 2,3-bis-O-(geranylgeranyl)-sn-glycero-1-phospho-L-serine, unsaturated PS-AR  (cytosol)
   Genes: ISG35_04860
   KEGG R10255

2. archaetidylglycerol (AG) (phosphate) synthase (CDGGGPP3)
   glycerol 1-phosphate, Glycerol-3-phosphate + unsaturated CDP-2,3-digeranylgeranyl-sn-glycerol, CDP-archaeol, unsaturated and phosphorylated CDP-archaeol ⇌ CMP, Cytidine-5'-monophosphate, Cytidylic acid, Cytidine monophosphate + Intracellular proton, H+_c + 2,3-di-O-geranyl-sn-glycerol-1-phospho-3'-sn-glycerol phosphate  (cytosol)
   Genes: ISG35_08100

3. unsaturated archaetidylglycerol phosphate phosphatase, AG biosynthesis (DGGPGP)
   water + 2,3-di-O-geranyl-sn-glycerol-1-phospho-3'-sn-glycerol phosphate ⇌ Phosphate + 2,3-di-O-geranyl-sn-glycerol-1-phospho-3'-sn-glycerol, unsaturated gGG-AR  (cytosol)
   Genes: ISG35_03735

4. archaetidylglycerol (AG) reduction, saturated archaetidylglycerol (ATGH2), EC 1.3.7.11
   16 Intracellular proton, H+_c + 8 reduced ferredoxin + 2,3-di-O-geranyl-sn-glycerol-1-phospho-3'-sn-glycerol, unsaturated gGG-AR ⇌ 8 oxidized ferredoxin + 2,3-di-O-phytanyl-sn-glycerol-1-phospho-3'-sn-glycerol, saturated archaetidylglycerol, gGG-AR  (cytosol)
   Genes: (ISG35_01275 and ISG35_01280) or (ISG35_08240 and ISG35_08245)

5. Archaetidylserine (AS) reduction, saturated archaetidylserine (ATSH2), EC 1.3.7.11
   2,3-di-O-geranylgeranyl-sn-glyceroserine, unsaturated archaetidylserine, 2,3-bis-O-(geranylgeranyl)-sn-glycero-1-phospho-L-serine, unsaturated PS-AR + 8 reduced ferredoxin + 16 Intracellular proton, H+_c ⇌ 2,3-O-phytanyl-sn-glycero-1-phosphoserine, saturated archaetidylserine + 8 oxidized ferredoxin  (cytosol)
   Genes: (ISG35_01275 and ISG35_01280) or (ISG35_08240 and ISG35_08245)

6. archaetidylethanolamine reduction, (saturated archaetidylethanolamine biosynthesis) (AtdensS), EC 1.3.7.11
   16 Intracellular proton, H+_c + 8 reduced ferredoxin + unsaturated archaetidylethanolamine (PE) PE-AR (uns) ⇌ 8 oxidized ferredoxin + saturated archaetidylethanolamine (PE) PE-AR  (cytosol)
   Genes: (ISG35_01275 and ISG35_01280) or (ISG35_08240 and ISG35_08245)

7. archaetidylinositol reduction, (saturated archaetidylinositol biosynthesis) (ATIH2), EC 1.3.7.11
   16 Intracellular proton, H+_c + 8 reduced ferredoxin + unsaturated archaetidylinositol (AI) or (PI), 2,3-di-O-geranyl-sn-glycero-1-phospho-myo-inositol, PI-AR ⇌ 8 oxidized ferredoxin + saturated archaetidylinositol, 2,3-O-phytanyl-sn-glycero-1-phospho-myo-inositol, (PI saturated)  (cytosol)
   Genes: (ISG35_01275 and ISG35_01280) or (ISG35_08240 and ISG35_08245)

8. Digeranylgeranylglycerophospholipid reductase (DGGR): saturation of CDP archeol (ferredoxin) (SATARFr), EC 1.3.7.11
   unsaturated CDP-2,3-digeranylgeranyl-sn-glycerol, CDP-archaeol, unsaturated and phosphorylated CDP-archaeol + 8 reduced ferredoxin + 16 Intracellular proton, H+_c ⇌ Saturated CPD archaeol, 2,3-bis-O-phytanyl-sn-glycerol 1-phosphate, core AR still with phosphorous + 8 oxidized ferredoxin  (cytosol)
   Genes: (ISG35_01275 and ISG35_01280) or (ISG35_08240 and ISG35_08245)
   KEGG R10331

9. Asd: archaetidylserine decarboxylase, unsaturated archaetidylethanolamine biosynthesis (AtdenS)
   Intracellular proton, H+_c + 2,3-di-O-geranylgeranyl-sn-glyceroserine, unsaturated archaetidylserine, 2,3-bis-O-(geranylgeranyl)-sn-glycero-1-phospho-L-serine, unsaturated PS-AR → carbon dioxide + unsaturated archaetidylethanolamine (PE) PE-AR (uns)  (cytosol)
   Genes: ISG35_04855

10. unsaturated archaetidylinositol phosphate phosphatase, AI biosynthesis (AIS)
   unsaturated archaetidylinositol phosphate, AIP + water ⇌ Phosphate + unsaturated archaetidylinositol (AI) or (PI), 2,3-di-O-geranyl-sn-glycero-1-phospho-myo-inositol, PI-AR  (cytosol)
   Genes: ISG35_03735

Genes: ISG35_04860, ISG35_01275, ISG35_01280, ISG35_08240, ISG35_08245, ISG35_04855, ISG35_03735, ISG35_08100